Pathway figure: Synthetic lethality concept []
Paper: Tailoring Ovarian Cancer Treatment: Implications of BRCA1/2 Mutations. Ainhoa Madariaga, et al. Cancers (Basel). 2019 Mar;11(3):416. PMC6468364, F1

Caption: Synthetic lethality concept []. A DNA damage can lead to a single-strand break (SSB), and PARP enzymes play an essential role in SSB repair. The administration of PARPi will inhibit base-excision repair for SSB. If SSB are not repaired, continuous damage can progress to double-strand breaks (DSB). DSBs are usually repaired through the BRCA dependent homologous-recombination process. However, in cells with BRCAm the homologous-recombination pathway for DSB repair is damaged and leads to cell death. BRCAm: BRCA mutation, BRCAwt: BRCA wildtype, Non-HRD: No homologous recombination deficiency, SSB: single strand break, DSB: double strand break.
